Biosynthesis of Isoprenoid building blocks
Biosynthesis of archaeal membrane ether lipids. Samta Jain, et al. Front Microbiol. 2014;5:641. PMC4244643, F1

Biosynthesis of Isoprenoid building blocks. The three pathways leading to the synthesis of IPP and DMAPP – MEP/DOXP pathway, Mevalonate and the alternate mevalonate pathway (in red), which is prevalent in archaea are shown. Mevalonate and the alternate mevalonate pathways share four of their seven enzymatic steps. The enzyme acronyms are written in bold. DXS, 1-Deoxy-d-xylulose 5-phosphate synthase; DXR, 1-Deoxy-d-xylulose 5-phosphate reductase; CMS, 2-C-methyl-d-erythriol 4-phosphate cytidyltransferase; CMK, 4-diphosphocytidyl-2-C-methyl-d-erythritol kinase; MCS, 2-C-methyl-d-erythritol 2,4-cyclodiphosphate synthase; HDS, (E)-4-Hydroxy-3-methyl-but-2-enyl pyrophosphate synthase; HDR, (E)-4-Hydroxy-3-methyl-but-2-enyl pyrophosphate reductase; IDI, Isopentenyl diphosphate isomerase; AACT, acetoacetyl-CoA thiolase; HMGS, 3-hydroxy-3-methylglutaryl-CoA synthase; HMGR, 3-hydroxy-3-methylglutaryl-CoA reductase; MVK, mevalonate kinase; PMK, phosphomevalonate kinase; MDC, mevalonate-5-decarboxylase; IPK, isopentenyl phosphate kinase.

Candidate Homo sapiens genes, from OCR of the figure and alias matching: MVK, IDI2, IDI1
